Pathway figure: BiP and its Nucleotide Exchange Factors Grp170 and Sil1: Mechanisms of Action and Biological Functions
Paper: BiP and its Nucleotide Exchange Factors Grp170 and Sil1: Mechanisms of Action and Biological Functions. Julia Behnke, et al. J Mol Biol. ;427(7):1589-1608. PMC4356644, F1
Candidate Homo sapiens genes, from OCR of the figure and alias matching: SEL1L, SEC13, SIL1
Candidate Mus musculus genes, from OCR of the figure and alias matching: Os9, Sel1l, Sec13, Sil1

Caption: Two main chaperone systems, the lectins CNX/CRT (a) and the Hsp70 chaperone BiP (b), aid the folding proteins for secretion (c) or if folding fails, target them for ERAD (d). (a) The oligosaccharyl transfer (OST) complex attaches a core oligosaccharide from a dolichol donor to the Asn of the Asn-X-Ser/Thr motif on nascent proteins during their translocation into the ER. GlcI and II remove the outer two glucose residues of the oligosaccharide, allowing the remaining glucose to be recognized by CNX/CRT. CNX/CRT assists protein folding in concert with further co-chaperones such as the protein-disulfide isomerase ERp57. Proteins exit the CNX/CRT cycle once the last glucose residue is removed by GlcII. If folded properly, the protein is released from the lectin chaperone cycle and is transported further along the secretory pathway. Incompletely folded intermediates can re-enter the CNX/CRT cycle if a single glucose is re-attached by the folding sensor UGT. If folding ultimately fails, proteins are further trimmed by ERManI and/or an EDEM resulting in removal of 4 mannose residues and recognition by OS-9 and XTP3-B, which then transfer the trimmed glycoprotein to the ERAD machinery for disposal. (b) The Hsp70 chaperone BiP binds hydrophobic patches exposed on nascent or incompletely folded proteins that are often non-glycosylated. BiP possesses low substrate binding affinity in the ATP-bound state and high affinity upon hydrolysis of ATP to ADP. Grp170 and Sil1 facilitate substrate release from BiP by stimulating the release of ADP and allowing ATP to rebind and open the lid on the substrate binding domain. Seven ERdj co-factors have been identified that interact with BiP via their J-domain and assist BiP in its functions during protein translocation (ERdj2), protein folding (ERdj3 and 6) and ERAD (ERdj4 and 5). The functions of ERdj1 and ERdj7 are not well understood, nor is the role of the large Hsp70, Grp170, that also binds to some incompletely folded BiP client proteins. (c) Once the threshold of folding set by the ERQC is met, proteins exit the ER in COPII-coated vesicles, a process that is initiated by Sec12 and driven by a GTPase, Sar1, and four major coat proteins, Sec23, Sec24, Sec13 and Sec31. (d) Once proteins that are clients of either chaperone system are delivered to the ERAD machinery, their retrotranslocation into the cytosol is facilitated by a complex of several transmembrane proteins including Sel1, Derlins, VIMP, Herp and Hrd1, which connect the machinery in the ER lumen to the protein ubiquitination machinery in the cytosol, allowing the ERAD client to be recognized by the p97 hexameric ATPase in the cytosol that provides the energy for extracting a protein from the ER for degradation by the 26S proteasome.
